Organism: Aeromonas salmonicida (strain A449)

Member: Enoyl-[acyl-carrier-protein] reductase [NADH] FabV, gene ASA_1682, UniProt A4SLJ1, EC 1.3.1.9
  a 2,3-saturated acyl-[ACP] + NAD(+) = a (2E)-enoyl-[ACP] + NADH + H(+) [RHEA:10240]
  Regulation: Resistant to triclosan.
  Evidence for the pathway: curator inference

Pathway: fatty acid biosynthesis (lipid metabolism) in Aeromonas salmonicida (strain A449).
